D-galactose degradation I (Leloir pathway)

Organism: Arabidopsis thaliana
Source: AraCyc 15.0

Identifier: PWY-6317
Synonyms: Leloir pathway
Pathway class: Galactose Degradation
Linked pathways: β-D-glucose 6-phosphate -> glycolysis I (from glucose 6-phosphate)
Evidence: experimental
References: PMID 8647345

Summary:
The enzymes of the Leloir pathway (here named galactose degradation I (Leloir pathway)) catalyze the conversion of D-galactose to the more metabolically versatile D-glucopyranose 6-phosphate. This pathway is required since galactose itself cannot be used for glycolysis directly.

In most organisms five enzymes are required to catalyze this conversion: a galactose-1-epimerase, a galactokinase, a galactose-1-phosphate uridylyltransferase, a UDP-glucose 4-epimerase, and a β-phosphoglucomutase.

galactose-1-epimerase participates by producing the galactokinase substrate α-D-galactose from its β-anomer [PMID 8647345]. The only product of this pathway is β-D-glucose 6-phosphate. The other product, UDP-α-D-glucose, is consumed by galactose-1-phosphate uridylyltransferase, forming a cycle.

The cycle requires an initial amount of UDP-α-D-glucose, which is produced by EC 2.7.7.9, UTP—glucose-1-phosphate uridylyltransferase.

Reaction steps:
1. UDP-α-D-galactose <=> UDP-α-D-glucose (EC 5.1.3.2; UDPGLUCEPIM-RXN)
   enzyme: UDP-D-glucose/UDP-D-galactose 4-epimerase, encoded by UGE1 (AT1G12780.1); cofactors: NAD+; inhibited by UDP-N-acetyl-α-D-glucosamine, UDP, UDP-α-D-xylose, NADPH, NADH, UDP-α-D-glucuronate, UDP-L-arabinose; Km UDP-α-D-galactose 110 µM, UDP-α-D-glucose 760 µM; evidence: experimental, PMID 8615692, 16644739
   enzyme: UDP-glucose 4-epimerase, encoded by UGE1 (AT1G12780.1); cofactors: NAD+; inhibited by GTP, UDP-α-D-glucuronate (competitive), UDP-L-arabinose (competitive), UDP (competitive), NADH; Km UDP-D-glucose 760 µM; evidence: experimental, PMID 8615692
   enzyme: UDP-glucose 4-epimerase, encoded by AT3G28530.1, AGK1 (AT3G06580.1); evidence: computational
   enzyme: UDP-glucose 4-epimerase, encoded by UGE5 (AT4G10960.1); activated by sodium chloride; inhibited by UDP-L-arabinose (competitive), UDP-N-acetyl-α-D-glucosamine (competitive), UDP (competitive); Km UDP-D-glucose 130 µM; evidence: experimental, PMID 16644739
   enzyme: UDP-glucose 4-epimerase, encoded by UGE4 (AT1G64440.1); activated by NAD+; inhibited by NADH (competitive), sodium chloride; Km UDP-D-glucose 560 µM; evidence: experimental, PMID 16644739
   enzyme: UDP-glucose 4-epimerase, encoded by UGE2 (AT4G23920.1); activated by NAD+, sodium chloride; inhibited by UDP (competitive), UDP-L-arabinose (competitive), UDP-N-acetyl-α-D-glucosamine (competitive); Km UDP-D-glucose 90 µM; evidence: experimental, PMID 16644739
   enzyme: UDP-glucose 4-epimerase, encoded by UGE3 (AT1G63180.1); Km UDP-D-glucose 190 µM; evidence: experimental, PMID 16644739
   follows step 4
2. β-D-galactose => α-D-galactose (EC 5.1.3.3; ALDOSE1EPIM-RXN)
   no enzyme is linked to this step in the database
3. α-D-galactose + ATP => H+ + α-D-galactose 1-phosphate + ADP (EC 2.7.1.6; GALACTOKIN-RXN)
   enzyme: galactokinase, encoded by AGK1 (AT3G06580.1); evidence: experimental, PMID 9225860
   enzyme: galactokinase, encoded by AGK1 (AT3G06580.1); Km α-D-galactose 701 µM, α-D-galactose 701 µM; evidence: computational, experimental, PMID 10344205, 9225860, 19509290. Note: The apparent Vmax of the enzyme is 3.5 μM s^-1 μg-1 (α-D-galactose) and 3.3 μM s^-1 μg-1 (ATP). The kcat/Km values were 12.3 s^-1 mM^-1 (α-D-galactose) and 11.8 s^-1 mM^-1 (ATP) [PMID 19509290].
4. UDP-α-D-glucose + α-D-galactose 1-phosphate => UDP-α-D-galactose + α-D-glucopyranose 1-phosphate (EC 2.7.7.12; GALACTURIDYLYLTRANS-RXN)
   no enzyme is linked to this step in the database
   follows step 1
5. α-D-glucopyranose 1-phosphate <=> D-glucopyranose 6-phosphate (EC 5.4.2.2; PHOSPHOGLUCMUT-RXN)
   enzyme: intramolecular transferase, phosphotransferases, encoded by AT1G70820.1
   enzyme: phosphoglucomutase (glucose-cofactor), encoded by PGM (AT5G51820.1); evidence: computational
   enzyme: phosphoglucomutase, encoded by PGM (AT5G51820.1); evidence: computational, experimental, PMID 10954083, 10759515
   enzyme: AT1G70730.3, encoded by AT1G70730.3
   enzyme: AT5G17530.4, encoded by AT5G17530.4
   enzyme: AT1G23190.1, encoded by AT1G23190.1

Genes (12): UGE1, AT3G28530, UGE5, RHD1, UGE2, GALK, UGE3, AT1G70820, PGM, PGM2, AT5G17530, PGM3
